Pathway figure: KEGG pathway analysis for DE mRNAs from cTECs infected with IBV DMV/1639 or IBV Mass41
Paper: Host Immune Response Modulation in Avian Coronavirus Infection: Tracheal Transcriptome Profiling In Vitro and In Vivo. Kelsey O’Dowd, et al. Viruses. 2024 Apr;16(4). PMC11053446, F6
Text mining of the figure suggests these Homo sapiens genes: CTRL, TLR3, TLR6, TOLLIP, TLR2, MYD88, FADD, TIRAP, LBP, CD14, TLR4, TAB2, TNF, TLR5, TRAF6, CD40, CD80, CD86, CTSK, TLR9, TYK2, IRF7, IRF3, STAT2

Caption: KEGG pathway analysis for DE mRNAs from cTECs infected with IBV DMV/1639 or IBV Mass41. The KEGG pathway figures illustrate the genes within the enriched TLR signaling pathway for IBV DMV/1639 at 18 h (a) and for IBV Mass41 at 18 h (b). The color intensities represent the log2FC. Full details for the pathway analysis are found in Table S5
